A drug

Properties:
  Formula: C20H24N2O6
  Exact mass: 388.1634
  Mol weight: 388.41

Efficacy:
  Antihypertensive, Vasodilator, Calcium channel blocker

Diseases:
  Hypertension

Targets:
  CACNA1-L

Pathways of the targets:
  Calcium signaling pathway (hsa04020)
  Cardiac muscle contraction (hsa04260)
  Adrenergic signaling in cardiomyocytes (hsa04261)
  Vascular smooth muscle contraction (hsa04270)

Metabolism:
  Enzyme: CYP3A4

Class:
  Cardiovascular agent
  DG01575  Calcium channel blocker
  DG01496  Calcium channel L type blocker
  DG03231  Antihypertensive
  DG01928  Dihydropyridine calcium channel blocker
  Metabolizing enzyme substrate
  DG01633  CYP3A/CYP3A4 substrate
  DG02913  CYP3A4 substrate

This drug is Nisoldipine (JAN/USAN/INN).
KEGG drug D00618
Also called: Sular (TN)

Classification:
  Anatomical Therapeutic Chemical (ATC) classification > C CARDIOVASCULAR SYSTEM > C08 CALCIUM CHANNEL BLOCKERS > C08C SELECTIVE CALCIUM CHANNEL BLOCKERS WITH MAINLY VASCULAR EFFECTS > C08CA Dihydropyridine derivatives > C08CA07 Nisoldipine
  USP drug classification > Cardiovascular Agents > Calcium Channel Blocking Agents, Dihydropyridines > Nisoldipine
  Drug groups > Cardiovascular agent > DG01575  Calcium channel blocker > DG01496  Calcium channel L type blocker
  Drug groups > Cardiovascular agent > DG03231  Antihypertensive > DG01928  Dihydropyridine calcium channel blocker
  Drug groups > Metabolizing enzyme substrate > DG01633  CYP3A/CYP3A4 substrate > DG02913  CYP3A4 substrate
  Drug classes > Cardiovascular agent > DG01928  Dihydropyridine calcium channel blocker
  Drug classes > Cardiovascular agent > DG03231  Antihypertensive
  Target-based classification of drugs > Ion channels > Voltage-gated ion channels > Calcium channels > CACNA1-L
  Drug metabolizing enzymes and transporters [br08309.html] > Drug metabolizing enzymes

Comment:
  Dihydropyridine derivative
  Same as: C07699
  ATC code: C08CA07
  Product: D00618<US>

Cross-references:
  CAS: 63675-72-9
  PubChem: 7847684
  LigandBox: D00618
  NIKKAJI: J19.554E
